Organism: Mus musculus
Source: PhosphoSitePlus regulatory sites

Modified sites with a known effect (2):
- S219 phosphorylation: CSVPGRLsLLSSTSK | domain TF_AP-2 | function: activity, induced | process: transcription, induced | PMID 28179583
- S258 phosphorylation: GVLRRAKsKNGGRSL | domain TF_AP-2 | function: molecular association, regulation | process: transcription, inhibited | other binding: DNA (induced) | note: induces adiponectin DNA binding thus controlling its transcription | PMID 21345437

Protein: Tfap2a (transcription factor AP-2, alpha)
Protein type: DNA-binding; Transcription factor
UniProt: P34056
